# Syndecan-2 (gene SDC2, UniProt P34741, HMDBP10737, locus 8q22-q23); also called Fibroglycan, HSPG, Heparan sulfate proteoglycan core protein, SYND2

Organism: Homo sapiens
Location: Membrane; Single-pass type I membrane protein
General function: Involved in cytoskeletal protein binding
Specific function: Cell surface proteoglycan that bears heparan sulfate
Domains: Syndecan (PF01034)

## Associated metabolites
Heparan sulfate

## Gene Ontology
Component: cell part; membrane
Function: protein binding; binding; cytoskeletal protein binding

## References
PMID 14702039, PMID 15489334, PMID 16303743, PMID 2523388